Reactions and enzymes of one metabolic pathway
1. D-glyceraldehyde 3-phosphate + phosphate + NAD+ = 3-phospho-D-glyceroyl phosphate + NADH + H+
   enzyme: glyceraldehyde-3-phosphate dehydrogenase (phosphorylating) (EC 1.2.1.12) [Homo sapiens GAPDHS, GAPDH; Mus musculus Gapdhs, Gapdh; Saccharomyces cerevisiae S288C TDH1, TDH2, TDH3; Escherichia coli K-12 gapA; Arabidopsis thaliana GAPC1, GAPC2, GAPCP1, GAPCP2; Bacillus subtilis subsp. subtilis str. 168 gapA]; glyceraldehyde-3-phosphate dehydrogenase (NADP+) (phosphorylating) (EC 1.2.1.13) [Arabidopsis thaliana GAPA1, GAPA2, GAPB]; glyceraldehyde-3-phosphate dehydrogenase (NAD(P)+) (phosphorylating) (EC 1.2.1.59) [Bacillus subtilis subsp. subtilis str. 168 gapB]; glyceraldehyde-3-phosphate dehydrogenase (NADP+) (EC 1.2.1.9) [Arabidopsis thaliana ALDH11A3]
   note: NADP+ (ec 1.2.1.59, see R01063); natural substrates
   ids: KEGG R01061; MetaCyc GAPDHSYNEC-RXN_WOP,GAPOXNPHOSPHN-RXN; SABIO-RK 5,7844; BRENDA BR1125_WOP,BS424785
2. 2-phospho-D-glycerate = 3-phospho-D-glycerate
   enzyme: phosphoglycerate mutase (2,3-diphosphoglycerate-dependent) (EC 5.4.2.11) [Homo sapiens PGAM1, PGAM2, PGAM4, BPGM; Mus musculus Pgam1, Pgam2, Bpgm; Saccharomyces cerevisiae S288C GPM1, GPM2, GPM3; Escherichia coli K-12 gpmA; Arabidopsis thaliana gpmA1, gpmA2]; phosphoglycerate mutase (2,3-diphosphoglycerate-independent) (EC 5.4.2.12) [Escherichia coli K-12 gpmI; Arabidopsis thaliana PGM1, PGM2; Bacillus subtilis subsp. subtilis str. 168 gpmI]
   note: natural substrates
   ids: KEGG R01518; MetaCyc 3PGAREARR-RXN,RXN-15513; SABIO-RK 7641; BRENDA BR17
3. 2-phospho-D-glycerate = phosphoenolpyruvate + H2O
   enzyme: phosphopyruvate hydratase (EC 4.2.1.11) [Homo sapiens ENO4, ENO1, ENO3, ENO2; Mus musculus Eno4, Eno1, Eno3, Eno2; Saccharomyces cerevisiae S288C ENO1, ENO2, ERR1, ERR2, ERR3; Escherichia coli K-12 eno; Arabidopsis thaliana ENO1, ENO2, ENO3; Bacillus subtilis subsp. subtilis str. 168 eno]
   note: natural substrates
   ids: KEGG R00658; MetaCyc 2PGADEHYDRAT-RXN; SABIO-RK 8; BRENDA BR3384
4. D-glucose 6-phosphate + NADP+ = 6-phospho-D-glucono-1,5-lactone + NADPH + H+
   enzyme: glucose-6-phosphate dehydrogenase [NAD(P)+] (EC 1.1.1.363) [Homo sapiens H6PD; Mus musculus H6pd]; glucose 1-dehydrogenase [NAD(P)+] (EC 1.1.1.47) [Homo sapiens H6PD; Mus musculus H6pd; Escherichia coli K-12 ygfF; Bacillus subtilis subsp. subtilis str. 168 ycdF, gdh]; glucose-6-phosphate dehydrogenase (NADP+) (EC 1.1.1.49) [Homo sapiens G6PD; Mus musculus G6pdx, G6pd2; Saccharomyces cerevisiae S288C ZWF1; Escherichia coli K-12 zwf; Arabidopsis thaliana G6PD1, G6PD2, G6PD3, G6PD5, G6PD6; Bacillus subtilis subsp. subtilis str. 168 zwf]
   note: natural substrates
   ids: KEGG R00835; MetaCyc GLU6PDEHYDROG-RXN,RXN-14819; SABIO-RK 1176,6509; BRENDA BR29312
5. ATP + pyruvate = ADP + phosphoenolpyruvate
   enzyme: pyruvate kinase (EC 2.7.1.40) [Homo sapiens PKM, PKLR; Mus musculus Pkm, Pklr; Saccharomyces cerevisiae S288C CDC19, PYK2; Escherichia coli K-12 pykF, pykA; Arabidopsis thaliana At4g26390, PKP1, PKP2, PKP3, PKP4; Bacillus subtilis subsp. subtilis str. 168 pyk]
   note: natural substrates
   ids: KEGG R00200; MetaCyc PEPDEPHOS-RXN; SABIO-RK 9; BRENDA BR47778
6. ATP + 3-phospho-D-glycerate = ADP + 3-phospho-D-glyceroyl phosphate
   enzyme: phosphoglycerate kinase (GTP) (EC 2.7.2.10); phosphoglycerate kinase (EC 2.7.2.3) [Homo sapiens PGK1, PGK2; Mus musculus Pgk1, Pgk2; Saccharomyces cerevisiae S288C PGK1; Escherichia coli K-12 pgk; Arabidopsis thaliana PGK1, At1g56190, PGK3; Bacillus subtilis subsp. subtilis str. 168 pgk]
   note: natural substrates
   ids: KEGG R01512; MetaCyc PHOSGLYPHOS-RXN; SABIO-RK 6,7644; BRENDA BR47826,BS422744
7. 6-phospho-D-glucono-1,5-lactone + H2O = 6-phospho-D-gluconate
   enzyme: 6-phosphogluconolactonase (EC 3.1.1.31) [Homo sapiens PGLS, H6PD; Mus musculus Pgls, H6pd; Saccharomyces cerevisiae S288C SOL3, SOL4; Escherichia coli K-12 pgl; Arabidopsis thaliana PGL1, PGL2, PGL3, PGL4, PGL5; Bacillus subtilis subsp. subtilis str. 168 pgl]
   note: natural substrates
   ids: KEGG R02035; MetaCyc 6PGLUCONOLACT-RXN; SABIO-RK 109; BRENDA BR10654
Gene names in square brackets are Swiss-Prot proteins with that EC number.

Pathway: Entner-Doudoroff pathway I (MetaCyc pathway; reactions matched in BKMS-react)